# mmu-miR-1983

Organism: Mus musculus
Source: miRTarBase
Content: experimentally tested microRNA to target interactions; genes are those of the organism named

Weak evidence from HITS-CLIP, PMID 19536157 (1):
- Dnajb1 (DnaJ heat shock protein family (Hsp40) member B1)

Weak evidence from HITS-CLIP, PMID 21258322 (10):
Asxl2, Ccdc82, Ddx11, Elf1, Emc8, Mafk, Mau2, Ppm1f, Slc6a2, Zfp811

Weak evidence from HITS-CLIP, PMID 23142080 (1):
Braf

Weak evidence from HITS-CLIP, PMID 25083871 (8):
Lmbrd1 Lhx9 Prb1b Kcnk6 Ark2c Zfp874b Dusp26 Fbp1
